Ca2+/calmodulin-dependent protein kinase
EC 2.7.11.17
Class: Transferases > Transferring phosphorus-containing groups > Protein-serine/threonine kinases
Systematic name: ATP:protein phosphotransferase (Ca2+/calmodulin-dependent)
Also called: ATP:caldesmon O-phosphotransferase; caldesmon kinase; caldesmon kinase (phosphorylating); Ca2+/calmodulin-dependent microtubule-associated protein 2 kinase; Ca2+/calmodulin-dependent protein kinase 1; Ca2+/calmodulin-dependent protein kinase II; Ca2+/calmodulin-dependent protein kinase IV; Ca2+/calmodulin-dependent protein kinase kinase; Ca2+/calmodulin-dependent protein kinase kinase beta; calmodulin-dependent kinase II; CaM kinase; CaM kinase II; CAM PKII; CaM-regulated serine/threonine kinase; CaMKI; CaMKII; CaMKIV; CaMKKalpha; CaMKKbeta; microtubule-associated protein 2 kinase; STK20

Reaction:
  ATP + a protein = ADP + a phosphoprotein

Reactions in KEGG:
  ATP + Protein <=> ADP + Phosphoprotein (R00162)
  ATP + Caldesmon <=> ADP + Caldesmon phosphate (R02884)

Substrates:
  ATP; protein

Products:
  ADP; phosphoprotein

Comment:
  Requires calmodulin and Ca2+ for activity. A wide range of proteins can act as acceptor, including vimentin, synapsin, glycogen synthase, myosin light chains and the microtubule-associated tau protein. Not identical with EC 2.7.11.18 (myosin-light-chain kinase) or EC 2.7.11.26 (tau-protein kinase).

Orthologs:
  calcium/calmodulin-dependent protein kinase kinase 2 (CAMKK2, K07359): human CAMKK2
  calcium/calmodulin-dependent protein kinase I (CAMK1, K08794): human CAMK1D, CAMK1G, CAMK1; budding yeast CMK1, CMK2
  calcium/calmodulin-dependent protein kinase IV (CAMK4, K05869): human CAMK4
  pregnancy upregulated non-ubiquitously expressed CaM kinase (PNCK, K08795): human PNCK
  calcium/calmodulin-dependent protein kinase (CaM kinase) II (CAMK2, K04515): human CAMK2A, CAMK2B, CAMK2D, CAMK2G
  calcium/calmodulin-dependent protein kinase kinase 1 (CAMKK1, K00908): human CAMKK1

History:
  EC 2.7.11.17 created 1989 as EC 2.7.1.123, transferred 2005 to EC 2.7.11.17 (EC 2.7.1.120 incorporated 2005)

References:
  Adlersberg M et al. A Ca2+-dependent protein kinase activity associated with serotonin binding protein. J Neurochem 49:1105-15 (1987) PMID:3040904
  Baudier J and Cole RD. Phosphorylation of tau proteins to a state like that in Alzheimer's brain is catalyzed by a calcium/calmodulin-dependent kinase and modulated by phospholipids. J Biol Chem 262:17577-83 (1987) PMID:3121601
  Schulman H et al. Ca2+/calmodulin-dependent microtubule-associated protein 2 kinase: broad substrate specificity and multifunctional potential in diverse tissues. Biochemistry 24:5320-7 (1985) PMID:4074698
  Anderson KA et al. Components of a calmodulin-dependent protein kinase cascade. Molecular cloning, functional characterization and cellular localization of Ca2+/calmodulin-dependent protein kinase kinase beta. J Biol Chem 273:31880-9 (1998) PMID:9822657
  Matsushita M and Nairn AC. Characterization of the mechanism of regulation of Ca2+/ calmodulin-dependent protein kinase I by calmodulin and by Ca2+/calmodulin-dependent protein kinase kinase. J Biol Chem 273:21473-81 (1998) PMID:9705275
  Ohmstede CA et al. Ca2+/calmodulin-dependent protein kinase enriched in cerebellar granule cells. Identification of a novel neuronal calmodulin-dependent protein kinase. J Biol Chem 264:5866-75 (1989) PMID:2538431
  Rieker JP et al. Purification and characterization of a calmodulin-dependent myosin heavy chain kinase from intestinal brush border. J Biol Chem 262:15262-8 (1987) PMID:2822719
  Iwasa T et al. Purification and characterization of a multifunctional calmodulin-dependent protein kinase from canine myocardial cytosol. Arch Biochem Biophys 248:21-9 (1986) PMID:3089163
  Gomes AV et al. Spectroscopic characterization of the interaction between calmodulin-dependent protein kinase I and calmodulin. Arch Biochem Biophys 379:28-36 (2000) PMID:10864438
  Mal TK et al. Detecting protein kinase recognition modes of calmodulin by residual dipolar couplings in solution NMR. Biochemistry 41:12899-906 (2002) PMID:12390014
  Ngai PK and Walsh MP. Inhibition of smooth muscle actin-activated myosin Mg2+-ATPase activity by caldesmon. J Biol Chem 259:13656-9 (1984) PMID:6150036
  Ikebe M et al. Purification and characterization of calmodulin-dependent multifunctional protein kinase from smooth muscle: isolation of caldesmon kinase. Biochemistry 29:11242-8 (1990) PMID:2176896
